Text mining of the figure suggests these Homo sapiens genes: APC, CTNNB1, LRP6, LRP5

Caption: Sclerostin: an inhibitor of canonical Wnt signaling pathway. Wnt-LRP5/6-Fz complex elicits a molecular cascade that transfer Axin-mediated destruction complex, which is essential to β-catenin degradation, to the plasma membrane. Increased β-catenin moves into the nucleus, where it represents the molecular mechanism that β-catenin binds to TCF/LEF, which are the main partners of β-catenin to serve the transcriptional function of canonical Wnt signaling pathway. Sclerostin inhibits Wnt signaling by binding competitively to LRP5/6, thereby promoting the degradation of β-catenin mediated by destruction complex, resulting in the interaction between TCF/LEF and repressor Groucho/TLE proteins to halt the expression of target genes.
Paper: The Roles of Sclerostin in Immune System and the Applications of Aptamers in Immune-Related Research. Meiheng Sun, et al. Front Immunol. 2021;12:602330. PMC7946814, Figure 1
Pathway figure: Sclerostin: an inhibitor of canonical Wnt signaling pathway
